microRNA: hsa-miR-744-5p
Species: Homo sapiens
Database: DIANA-TarBase

Experimentally supported targets (125):
AARS1, ACTB, ACTG1, ADCYAP1, AGPAT3, ANAPC1, ANGPTL2, ANKRD52, ANXA5, AP2A1, AP3D1, ARL15, ATP11A, ATP5F1B, ATP5F1E, ATP5MC3, BCAR1, BCL9, BLCAP, BMAL2, BRD2, C8orf33, CAMTA2, CAPN15, CAVIN1,
CCNT1, CENPB, CHPF2, CITED2, CLTC, COL1A2, CSNK2A2, CTNNB1, DLGAP4, DPYSL3, DUSP5, EIF3D, EPAS1, ETV5, EXOC7, FANCG, FBN2, FKBP8, FLII, GABARAPL1, GNB2, GREB1, GTF3C1, H2AC12, H2AC7,
H2AX, HCFC1, HLA-B, HSPB1, HSPD1, INTS6, JUN, KIF18B, KMT2B, LDLRAD3, LRP1, MAPK7, MBD6, MICAL3, MIF, MOGS, MT-CO1, MT-ND1, NCEH1, NCKIPSD, NCOA2, NDE1, NFIX, NKX6-1, NUCLEOLIN,
NUS1, PAFAH1B1, PAK2, PALM2AKAP2, PDGFRB, PGPEP1, PLEKHG3, PNRC1, PODXL2, POGZ, PPDPF, PPP1R37, PSAP, RACK1, RCN1, RPL7A, RPLP1, RPS27L, SALL1, SAP130, SAT1, SCD, SEPTIN8, SEPTIN9, SH3BGRL3,
SLC12A6, SLC20A1, SMCR8, SMPD1, SPOP, SPRY4, SPTBN1, SURF4, SUSD6, TADA3, TIMM44, TNKS, TRAPPC12, TRIB1, TRIM25, TRIM28, TSC22D3, TUBA1A, TUBA1B, USP36, WDFY2, WDR37, WDR54, ZC3H12C, ZNF512B
